MNXR171645: protein-ribulosamine 3-kinase

Reaction: N(6)-(D-erythrulosyl)-L-lysyl-[protein] + ATP = N(6)-(3-O-phospho-D-erythrulosyl)-L-lysyl-[protein] + ADP
Not balanced or not checked.
Compounds:
- N(6)-(D-erythrulosyl)-L-lysyl-[protein] (MNXM1091159; rheaG:15794)
- ATP (MNXM3; chebi:30616), C10H12N5O13P3, charge -4, SMILES NC1=NC=NC2=C1N=CN2[C@@H]1O[C@H](COP(=O)([O-])OP(=O)([O-])OP(=O)([O-])[O-])[C@@H](O)[C@H]1O
- N(6)-(3-O-phospho-D-erythrulosyl)-L-lysyl-[protein] (MNXM1091163; rheaG:15799)
- ADP (MNXM40333; chebi:456216), C10H12N5O10P2, charge -3, SMILES NC1=NC=NC2=C1N=CN2[C@@H]1O[C@H](COP(=O)([O-])OP(=O)([O-])[O-])[C@@H](O)[C@H]1O
EC numbers: 2.7.1.172 (protein-ribulosamine 3-kinase)

The same reaction in each source database:
- Rhea 61396: N(6)-(D-erythrulosyl)-L-lysyl-[protein] + ATP = N(6)-(3-O-phospho-D-erythrulosyl)-L-lysyl-[protein] + ADP + H(+)
